NGFR: pathway-derived functional interactions
Reactome functional interaction network. Organism: Homo sapiens.

NGFR acts on [activation, catalysis] MAPK8, SMPD2.
NGFR acts on [activation, same complex, shared input] GRB2, IKBKB, PRDM4, SHC1.
NGFR acts on [activation] CASP6, CHUK, CYCS, HRAS, IKBKG, MAPK10, MAPK9, PIK3CA, PIK3R1, RAC1, TP53.
NGFR acts on [catalysis, same complex, shared input] NFKB1, RELA.
NGFR acts on [catalysis] CASP2, CASP3, NFKBIA.
NGFR acts on and is inhibited (-) by [activation, inhibition, same complex, shared input] MAGED1, NGF.
NGFR inhibits (-) [inhibition, same complex, shared input] NTF3, NTF4.
NGFR inhibits (-) [inhibition] NTRK2.
NGFR is acted on by [activation, catalysis] ADAM17.
NGFR is acted on by [activation, same complex, shared input] MYD88.
NGFR is acted on by [catalysis] APH1A, APH1B, NCSTN, PSEN1, PSEN2, PSENEN.
NGFR is acted on by [expression control] EP300, SP1.
NGFR is functionally linked, without direction, to [same complex, shared input] AATF, APP, ARHGDIA, BDNF, BEX1, BEX3, IRAK1, ITGB3BP, LINGO1, MAG, MAGEH1, NDN, NSMCE3, OMG, PRKACB, PRKCI, PRKCZ, RHOA, RIPK2, RTN4, RTN4R, SORT1, SQSTM1, TRAF6, YWHAE, ZNF274.
NGFR is functionally linked, without direction, to [same complex] SORCS3.
NGFR is functionally linked, without direction, to [shared input] E2F1, RPS27A, UBA52, UBB, UBC.
NGFR is inhibited by (-) [activation, inhibition] NTRK1.